Candidate Homo sapiens genes, from OCR of the figure and alias matching: WDTC1, GSX1, GSX2

Caption: Glutathione biosynthesis and mutants. On the left, schematic representation of the glutathione biosynthetic pathway. On the right, simplified explanatory graph showing which gene of GSH biosynthesis is impaired in the particular mutants.
Paper: Arabidopsis mutants impaired in glutathione biosynthesis exhibit higher sensitivity towards the glucosinolate hydrolysis product allyl-isothiocyanate. János Urbancsok, et al. Sci Rep. 2018;8:9809. PMC6023892, F1
Pathway figure: Glutathione biosynthesis and mutants
